MNXR103240: Phosphatidylserine decarboxylase

Reaction: CO2 + Phosphatidylethanolamine = H(+) + Phosphatidylserine
Mass and charge balanced.
Compounds:
- CO2 (MNXM13; chebi:16526), CO2, charge 0, SMILES O=C=O
- Phosphatidylethanolamine (MNXM162287; biggM:pe_cho), C7H12NO8P*2, charge 0, SMILES [*]C(=O)OCC(COP(=O)(O)OCCN)OC([*])=O
- H(+) (MNXM1; mnx:PROTON), H, charge 1, SMILES [H+]
- Phosphatidylserine (MNXM732666; biggM:ps_cho), C8H11NO10P*2, charge -1, SMILES [*]C(=O)OCC(COP(=O)([O-])OC[C@H](N)C(=O)O)OC([*])=O

The same reaction in each source database:
- BiGG PSDm_cho (Phosphatidylserine decarboxylase): CO2 CO2 + Phosphatidylethanolamine = H+ + Phosphatidylserine
